Squalene synthetase (gene FDFT1, UniProt Q32KR6, BMDBP00261)

Organism: Bos taurus
Type: enzyme
EC: 2.5.1.21
General function: Lipid transport and metabolism
Specific function: Critical branch point enzyme of isoprenoid biosynthesis that is thought to regulate the flux of isoprene intermediates through the sterol pathway.

Associated metabolites
NADP; Squalene; Magnesium; NAD; Farnesyl pyrophosphate; Presqualene diphosphate

Pathways
Lanosterol biosynthesis; Lanosterol from farnesyl diphosphate: step 1/3; Steroid Biosynthesis (SMP0087233); Terpene metabolism